Data on one enzyme class from the literature (BRENDA) (part 2 of 4)

Metals and ions:
- Co2+ (slightly activating); Gluconobacter oxydans [Sugisawa 2002]
- Fe3+ (10 mM FeCl3 stimulates activity 2 fold); [Candida] boidinii [Vongsuvanlert 1988]
- Zn (0.83 mol per subunit); Bos taurus [Marini 1997]
- Zn (1 mol zinc per subunit); Bacillus subtilis [Ng 1992]
- Zn2+; Ovis aries [Klimacek 2007]
- Zn2+ (1 catalytic zinc atom per subunit); Mammalia, Ovis aries [El-Kabbani 2004]
- Zn2+ (1 catalytic zinc atom per subunit, coordination in the active site); Rattus norvegicus [El-Kabbani 2004]
- Zn2+ (1 catalytic zinc atom per subunit, interaction with Ser46 and the oxygen atom of the 2-hydroxy and the 4-hydroxy groups is important for substrate binding); Homo sapiens [El-Kabbani 2004]
- Zn2+ (apparent stability constant of 1600000000000 per M for Zn(II)SDH. Under physiological conditions, enzyme is saturated with Zn2+); Ovis aries [Krezel 2008]
- Zn2+ (mutant E154C conatins 0.1-0.4 atoms per subunit); Candida sp. HA 167 [Klimacek 2007]
- Zn2+ (sequence contains a Zn2+-binding site); Fragaria x ananassa [Duangsrisai 2007]
- Zn2+ (the catalytic zinc is coordinated with residues His69, Cys44, Glu70, and a water molecule); Homo sapiens [Pauly 2003]

Activators (+):
- enzyme needs product, i.e. SldB, of upstream gene sldB, encoding a hydrophobic polypeptide, for activity, the polypeptide might be a chaperone-like component that signals processing and folding of the enzyme to give the active enzyme form; Gluconobacter oxydans [Hoshino 2003, Shinjoh 2002]
- (R)-(-)-2-octanol (at pH 9.9); Ovis aries [Lindstad 1994]
- (S)-(+)-2-octanol (at pH 9.9); Ovis aries [Lindstad 1994]
- 1-Hexanol; Ovis aries [Lindstad 1994]
- 1-Octanol; Ovis aries [Lindstad 1994]
- 2,2,2-tribromoethanol; Ovis aries [Lindstad 1994]
- 2,2,2-trichloroethanol; Ovis aries [Lindstad 1994]
- 2,2,2-Trifluoroethanol; Ovis aries [Lindstad 1994]
- 2-monobromoethanol; Ovis aries [Lindstad 1994]
- 2-monochloroethanol; Ovis aries [Lindstad 1994]
- 2-monofluoroethanol; Ovis aries [Lindstad 1994]
- cysteine (fructose reduction at pH 7.4, inhibits at pH 9.0); Rattus norvegicus [Rehg 1977]
- D-sorbitol (at high concentration); Ovis aries [El-Kabbani 2004]
- dithiothreitol (1 mM 24% stimulation); Pseudomonas sp. [Schneider 1991]
- haloalcohols (at high concentration); Ovis aries [El-Kabbani 2004]
- NaBr; Ovis aries [Lindstad 1994]
- NaCl; Ovis aries [Lindstad 1994]
- NaI; Ovis aries [Lindstad 1994]
- SDS; Ovis aries [Lindstad 1994]
- Semicarbazide (1 mM); [Candida] boidinii [Vongsuvanlert 1988]
- Sodium azide (10 mM stimulates 2fold); [Candida] boidinii [Vongsuvanlert 1988]
- sodium taurodeoxycholate; Ovis aries [Lindstad 1994]
- ZnSO4 (3.5 mM reverses EDTA inhibition); Rattus norvegicus [Rehg 1977]
- ZnSO4 (reverses cysteine inhibition); Malus domestica, Pyrus pyrifolia [Negm 1979, Oura 2000]

Inhibitors (-):
- drug design, inhibitory compounds; Homo sapiens, Rattus norvegicus [El-Kabbani 2004]
- inhibition mechanism, poor inhibitors are 3,4-dihydroxyphenyl-ethandiol, imidazole, isobutyramide, and urea; Ovis aries [El-Kabbani 2004]
- (2S)-1-(3-thio-2-methylpropionyl)-L-proline; Ovis aries [Lindstad 1994]
- 1,10-phenanthroline; Ovis aries, Bos taurus [Jeffery 1981, Smith 1962, Lindstad 1994, Marini 1997]
- 1,2,3,4,5,6-cyclohexanehexolphosphoric acid (at pH 9.9); Ovis aries [Lindstad 1994]
- 1,2-dithioethane; Ovis aries [Lindstad 1994, El-Kabbani 2004]
- 1,7-phenanthroline; Ovis aries [Lindstad 1994]
- 1-thiobutane; Ovis aries [Lindstad 1994]
- 1-thioglycol; Ovis aries [Lindstad 1994]
- 1-thiosorbitol; Ovis aries [Lindstad 1994, El-Kabbani 2004]
- 2,2'-dipyridyl; Ovis aries [Lindstad 1994]
- 2,3-Dimercaptopropanol; Rattus norvegicus [Rehg 1977, Williams-Ashman 1957]
- 2,3-Dithiopropanol; Ovis aries [Lindstad 1994, El-Kabbani 2004]
- 2-hydroxybenzoic acid (at pH 9.9); Ovis aries [Lindstad 1994]
- 2-hydroxymethyl-4-(4-N,N-dimethylaminosulfonyl-1-piperazino)pyrimidine (i.e. SDI-158); Homo sapiens, Rattus norvegicus [El-Kabbani 2004]
- 2-hydroxymethyl-4-(4-N,N-dimethylaminosulfonyl-1-piperazino)pyrimidine (i.e. SDI-158 or CP-166,572); Homo sapiens [Pauly 2003]
- 2-hydroxymethyl-4-(4-N,N-dimethylaminosulfonyl-1-piperazino)pyrimidine (i.e. SDI-158, inhibition mechanism, dissociation constants of enzyme-inhibitor complex at various pH values); Ovis aries [El-Kabbani 2004]
- 2-mercaptoethanol; Ovis aries [Lindstad 1994]
- 2-methyl-4-(4-N,N-dimethylaminosulfonyl-1-piperazino)pyrimidine (i.e. SDI-157); Homo sapiens [Pauly 2003]
- 2-methypropanoic acid amide (at pH 9.9); Ovis aries [Lindstad 1994]
- 2-propylpentanoic acid (at pH 9.9); Ovis aries [Lindstad 1994]
- 2-thiobutane; Ovis aries [Lindstad 1994]
- 3,4-dihydroxyphenyl-1-hydroxyacetic acid (at pH 7.4); Ovis aries [Lindstad 1994]
- 3,4-dihydroxyphenyl-1-hydroxyacetic acid (weak inhibition); Ovis aries [El-Kabbani 2004]
- 3,4-dihydroxyphenyl-ethanediol (at pH 7.4); Ovis aries [Lindstad 1994]
- 3-hydroxy-4-methoxy-phenyl-1-hydroxy-acetic acid (at pH 7.4); Ovis aries [Lindstad 1994]
- 4,4'-dipyridyl; Ovis aries [Lindstad 1994]
- 4-hydroxy-3-methoxy-phenyl-1-hydroxy-acetic acid (at pH 7.4); Ovis aries [Lindstad 1994]
- 4-hydroxy-3-methoxy-phenylacetic acid (at pH 7.4); Ovis aries [Lindstad 1994]
- 4-hydroxy-3-methoxy-phenylethanediol (at pH 7.4); Ovis aries [Lindstad 1994]
- 4-hydroxy-3-methoxy-phenylethyl alcohol; Ovis aries [El-Kabbani 2004]
- 4-hydroxy-3-methoxy-phenylethyl alcohol (at pH 7.4); Ovis aries [Lindstad 1994]
- 8-hydroxyquinoline; Ovis aries [Lindstad 1994]
- acetic acid amide (at pH 9.9); Ovis aries [Lindstad 1994]
- ADP (2 mM, 72% activity); Scheffersomyces stipitis [Rizzi 1989a]
- Ag+; Priestia megaterium [Takayuki 1999]
- AgNO3; Malus domestica, Rattus norvegicus [Negm 1979, Williams-Ashman 1957]
- Alrestatin; Ovis aries [Lindstad 1994]
- AMP (2 mM, 83% activity); Scheffersomyces stipitis [Rizzi 1989a]
- ATP (2 mM, 54% activity); Scheffersomyces stipitis [Rizzi 1989a]
- Ba(CH3COO)2 (1 mM reduces activity to about 20%); [Candida] boidinii [Vongsuvanlert 1988]
- Berberine; Ovis aries [Lindstad 1994, El-Kabbani 2004]
- bis-diethylthiocarbamoyldisulfide; Ovis aries [Lindstad 1994]
- butanedioic acid (at pH 9.9); Ovis aries [Lindstad 1994]
- CaCl2; Malus domestica [Yamaguchi 1994]
- CdCl2 (1 mM); Pseudomonas sp. [Schneider 1991]
- Cibacron Blue 3G-A; Ovis aries [Lindstad 1994, El-Kabbani 2004]
- CoCl2; [Candida] boidinii [Vongsuvanlert 1988]
- CoCl2 (1 mM); Pseudomonas sp. [Schneider 1991]
- CP-642,931 (a potent and specific sorbitol dehydrogenase inhibitor, rmacokinetics, biomarker pharmacodynamics, and safety analysis, overview. The inhibitor is rapidly absorbed through the oral route and effectively inhibits SDH. However, the drug is not well tolerated due to adverse neuromuscular effects. The inhibitor alters the red blood cell sorbitol dehydrogenase activity after oral administration); Homo sapiens [Landau 2010]
- Cu2+; Priestia megaterium [Takayuki 1999]
- Cu2+ (complete inhibition at 0.91 mM); Gluconobacter oxydans [Sugisawa 2002]
- CuSO4; Ovis aries [Smith 1962]
- CuSO4 (1 mM); Pseudomonas sp. [Schneider 1991]
- cyanamide (at pH 9.9); Ovis aries [Lindstad 1994]
- cyanamide (weak inhibition); Ovis aries [El-Kabbani 2004]
- cyanide; Ovis aries [Smith 1962]
- cysteamine (significant only at pH 9.9); Ovis aries [Lindstad 1994]
- cysteine; Rattus norvegicus, Ovis aries [Rehg 1977, Lindstad 1994]
- cysteine (4 mM does not inhibit sorbitol oxidation); Rattus norvegicus [Williams-Ashman 1957]
- cysteine (at alkaline pH); Ovis aries [Smith 1962]
- cysteine (inhibits fructose reduction at pH 9.0, stimulates at pH 7.4); Pyrus pyrifolia [Oura 2000]
- cysteine (strong effect on sorbitol oxidation, slight effect on fructose reduction, ZnSO4 reverses inhibition); Malus domestica [Negm 1979]
- D-fructose (above 250 mM, substrate inhibition); Rattus norvegicus [Leissing 1982]
- D-fructose (at high concentration, product inhibition); Ovis aries [El-Kabbani 2004]
- D-sorbitol (above 49 mM, substrate inhibition); Rattus norvegicus [Leissing 1982]
- Decanoic acid (at pH 9.9); Ovis aries [Lindstad 1994]
- diethyldicarbonate; Ovis aries [Jeffery 1981]
- Diethylthiocarbamate (at pH 9.9); Ovis aries [Lindstad 1994]
- Diethylthiocarbamate (weak inhibition); Ovis aries [El-Kabbani 2004]
- Disulfiram; Ovis aries [El-Kabbani 2004]
- dithioerythritol (protection at low concentration, inhibition at high concentration, 100 mM); Ovis aries [Jeffery 1981]
- dithiothreitol; Ovis aries, [Candida] boidinii [Lindstad 1994, Vongsuvanlert 1988]
- dithiothreitol (protection at low concentration, inhibition at high concentration, 100 mM); Ovis aries [Jeffery 1981]
- DL-2-bromosuccinate (1 mM); Pseudomonas sp. [Schneider 1991]
- DL-2-thiovaline; Ovis aries [Lindstad 1994]
- DTT (competitive and noncompetitive with respect to D-sorbitol and NAD+, respectively); Ovis aries [El-Kabbani 2004]
- EDTA; Ovis aries, Bos taurus, [Candida] boidinii [Jeffery 1981, Marini 1997, Vongsuvanlert 1988]
- EDTA (at pH 7.4, not at pH 9.0, fructose reduction); Rattus norvegicus [Rehg 1977]
- Eriochrome Black T; Ovis aries [Lindstad 1994, El-Kabbani 2004]
- ethanedioic acid (at pH 9.9); Ovis aries [Lindstad 1994]
- Fe2+ (complete inhibition at 0.91 mM); Gluconobacter oxydans [Sugisawa 2002]
- FeSO4 (1 mM); Pseudomonas sp. [Schneider 1991]
- glutathione; Ovis aries [Smith 1962]
- Hg2+; Priestia megaterium [Takayuki 1999]
- HgCl2; Malus domestica, Rattus norvegicus, Pyrus pyrifolia [Negm 1979, Williams-Ashman 1957, Yamaguchi 1994, Oura 2000]
- ICI 171071; Ovis aries [Lindstad 1994]
- ICI 222155; Ovis aries [Lindstad 1994]
- imidazole; Ovis aries [Lindstad 1994]
- iodoacetamide (NADH 0.4 mM protects); Ovis aries [Jeffery 1981]
- iodoacetate; Rattus norvegicus, Cereibacter sphaeroides [Rehg 1977, Schauder 1995]
- iodoacetate (strong effect on sorbitol oxidation, weaker effect on fructose reduction); Malus domestica [Negm 1979]
- Isonicotinic acid hydrazide; Ovis aries [Lindstad 1994]
- KCl (0.1 M, inactivation); Gluconobacter oxydans [Sugisawa 2002]
- Mg2+ (slightly inhibitory); Gluconobacter oxydans [Sugisawa 2002]
- MgCl2; Malus domestica, Pyrus pyrifolia [Yamaguchi 1994, Oura 2000]
- MgSO4 (1 mM); Pseudomonas sp. [Schneider 1991]
- Mn2+ (slightly inhibitory); Gluconobacter oxydans [Sugisawa 2002]
- MnSO4; Pyrus pyrifolia [Oura 2000]
- monoiodoacetate (75% inhibition at 1.79 mM); Gluconobacter oxydans [Sugisawa 2002]
- N-bromosuccinimide; Cereibacter sphaeroides [Schauder 1995]
- N-ethylmaleimide (1 mM); Pseudomonas sp. [Schneider 1991]
- Na2SO4; [Candida] boidinii [Vongsuvanlert 1988]
- NAD+; Gallus gallus [Karacaoglan 2005]
- NAD+ (above 7 mM, substrate inhibition); Rattus norvegicus, Equus caballus [Leissing 1982, Bailey 1981]
- NAD+ above 1 mM, substrate inhibition; Scheffersomyces stipitis [Rizzi 1989b]
- NADH; Gallus gallus [Karacaoglan 2005]
- NADH (above 0.4 mM, substrate inhibition); Rattus norvegicus [Leissing 1982]
- NADH (at high concentration, product inhibition); Ovis aries [El-Kabbani 2004]
- NiCl2 (1 mM); Pseudomonas sp. [Schneider 1991]
- NiCl2 (1 mM reduces activity to about 20%); [Candida] boidinii [Vongsuvanlert 1988]
- o-phenanthroline; [Candida] boidinii [Vongsuvanlert 1988]
- p-chloromercuribenzoate; Malus domestica, Ovis aries, Priestia megaterium [Negm 1979, Smith 1962, Takayuki 1999]
- p-chloromercuribenzoate (1 mM); Pseudomonas sp. [Schneider 1991]
- p-hydroxymercuribenzoate; Rattus norvegicus [Rehg 1977]
- Pb(CH3COO)2; [Candida] boidinii [Vongsuvanlert 1988]
- Penicillamine (weak inhibition); Ovis aries [El-Kabbani 2004]
- ponalrestat; Ovis aries [Lindstad 1994]
- propanedioic acid (at pH 9.9); Ovis aries [Lindstad 1994]
- pyrazole; Ovis aries [Lindstad 1994]
- pyrazole (weak inhibition); Ovis aries [El-Kabbani 2004]
- quercetin; Bos taurus, Ovis aries [Marini 1997, El-Kabbani 2004]
- quercetin (at pH 7.4); Ovis aries [Lindstad 1994]
- quinine x HCl (slightly inhibitory, 25% inhibition at 1.79 mM); Gluconobacter oxydans [Sugisawa 2002]
- Semicarbazide (10 mM); [Candida] boidinii [Vongsuvanlert 1988]
- thioacetate (at pH 9.9); Ovis aries [Lindstad 1994]
- thiocyanate (at pH 9.9); Ovis aries [Lindstad 1994]
- thiocyanate (weak inhibition); Ovis aries [El-Kabbani 2004]
- Thiourea (at pH 9.9); Ovis aries [Lindstad 1994]
- Tolrestat; Ovis aries [Lindstad 1994]
- Urea (at pH 9.9); Ovis aries [Lindstad 1994]
- Valproic acid (weak inhibition); Ovis aries [El-Kabbani 2004]
- Zn2+; Gluconobacter oxydans [Sugisawa 2002]
- ZnCl2; Malus domestica [Yamaguchi 1994]
- ZnSO4; [Candida] boidinii [Vongsuvanlert 1988]
- ZnSO4 (1 mM); Pseudomonas sp. [Schneider 1991]

Ki:
- inhibition kinetics at different pH; Ovis aries [El-Kabbani 2004]
- 0.00023 mM for 2-hydroxymethyl-4-(4-N,N-dimethylaminosulfonyl-1-piperazino)pyrimidine; Rattus norvegicus [El-Kabbani 2004]
- 0.00025 mM for 2-hydroxymethyl-4-(4-N,N-dimethylaminosulfonyl-1-piperazino)pyrimidine; Homo sapiens [El-Kabbani 2004]
- 0.007 mM for 2,3-Dithiopropanol (pH 9.9); Ovis aries [El-Kabbani 2004]
- 0.0075 mM for Disulfiram (pH 9.9); Ovis aries [El-Kabbani 2004]
- 0.01 mM for NADH; Gallus gallus [Karacaoglan 2005]
- 0.022 mM for Cibacron Blue 3G-A (pH 9.9); Ovis aries [El-Kabbani 2004]
- 0.025 mM for Berberine (pH 9.9); Ovis aries [El-Kabbani 2004]
- 0.026 mM for 1,2-dithioethane (pH 9.9); Ovis aries [El-Kabbani 2004]
- 0.029 mM for Eriochrome Black T (pH 9.9); Ovis aries [El-Kabbani 2004]
- 0.072 mM for quercetin (pH 9.9); Ovis aries [El-Kabbani 2004]
- 0.22 mM for NAD+; Gallus gallus [Karacaoglan 2005]
- 0.34 mM for 1-thiosorbitol (pH 9.9); Ovis aries [El-Kabbani 2004]
- 1.7 mM for 4-hydroxy-3-methoxy-phenylethyl alcohol (pH 9.9); Ovis aries [El-Kabbani 2004]
- 10 mM for cyanamide (pH 9.9); Ovis aries [El-Kabbani 2004]
- 11 mM for Diethylthiocarbamate (pH 9.9); Ovis aries [El-Kabbani 2004]
- 13 mM for Penicillamine (pH 9.9); Ovis aries [El-Kabbani 2004]
- 22 mM for thiocyanate (pH 9.9); Ovis aries [El-Kabbani 2004]
- 28 mM for pyrazole (pH 9.9); Ovis aries [El-Kabbani 2004]
- 35 mM for 3,4-dihydroxyphenyl-1-hydroxyacetic acid (pH 9.9); Ovis aries [El-Kabbani 2004]
- 4.5 mM for Valproic acid (pH 9.9); Ovis aries [El-Kabbani 2004]

KM:
- Michaelis-Menten kinetics; Gluconobacter oxydans [Cui 2017]
- kinetic mechanism; Ovis aries [El-Kabbani 2004]
- 0.0032 mM for D-sorbitol; Gallus gallus [Karacaoglan 2005]
- 0.007 mM for NADH; Equus caballus [Bailey 1981]
- 0.041 mM for NAD+; Equus caballus [Bailey 1981]
- 0.052 mM for NADH; Bos taurus [Marini 1997]
- 0.06 mM for NADH; Cereibacter sphaeroides [Schauder 1995]
- 0.067 mM for NADH; Rattus norvegicus [Leissing 1982]
- 0.082 mM for NAD+; Rattus norvegicus [Leissing 1982]
- 0.089 mM for NAD+; Bos taurus [Marini 1997]
- 0.09 mM for NADH; Pseudomonas sp. [Schneider 1991]
- 0.13 mM for NADH; Cereibacter sphaeroides [Schauder 1995]
- 0.15 mM for NAD+ (substrate-binding loop chimera, pH 9.0, temperature not specified in the publication); Deinococcus geothermalis [Wulf 2012]
- 0.15 mM for NAD+ (wild-type, pH 9.0, temperature not specified in the publication); Deinococcus geothermalis [Wulf 2012]
- 0.16 mM for NAD+; Scheffersomyces stipitis [Rizzi 1989a]
- 0.17 mM for D-xylitol (wild-type, pH 10.0); Rattus norvegicus [Hellgren 2007]
- 0.18 mM for D-xylitol; Ovis aries [Smith 1962]
- 0.21 mM for NAD+; Gluconobacter oxydans, Gallus gallus [Adachi 1999, Karacaoglan 2005]
- 0.22 mM for NAD+; Priestia megaterium [Takayuki 1999]
- 0.24 mM for D-sorbitol; Equus caballus [Bailey 1981]
- 0.24 mM for NAD+; Pseudomonas sp. [Schneider 1991]
- 0.24 mM for NADH; Gallus gallus [Karacaoglan 2005]
- 0.28 mM for D-sorbitol; Rattus norvegicus [Rehg 1977]
- 0.28 mM for NADH; Gluconobacter oxydans [Adachi 1999]
- 0.29 mM for NAD+ (mutant E154C, pH 9.0, 25°C); Candida sp. HA 167 [Klimacek 2007]
- 0.33 mM for D-sorbitol (wild-type, pH 10.0); Rattus norvegicus [Hellgren 2007]
- 0.35 mM for D-sorbitol; Rattus norvegicus [Leissing 1978]
- 0.38 mM for D-sorbitol; Rattus norvegicus [Leissing 1982]
- 0.4 mM for D-xylitol; Rattus norvegicus [Rehg 1977]
- 0.41 mM for NADP+ (substrate-binding loop chimera plus mutation D55N, pH 9.0, temperature not specified in the publication); Deinococcus geothermalis [Wulf 2012]
- 0.43 mM for NAD+ (wild-type, pH 9.0, 25°C); Candida sp. HA 167 [Klimacek 2007]
- 0.44 mM for NAD+ (substrate-binding loop chimera plus mutation D55N, pH 9.0, temperature not specified in the publication); Deinococcus geothermalis [Wulf 2012]
- 0.48 mM for 6-deoxy-D-sorbitol; Ovis aries [El-Kabbani 2004]
- 0.5 mM for NAD+ (pH 9.0, 25°C); Ovis aries [Klimacek 2007]
- 0.6 mM for NAD+; Ovis aries [Smith 1962]
- 0.74 mM for 6-fluoro-D-sorbitol; Ovis aries [El-Kabbani 2004]
- 0.8 mM for 2-hydroxyacetophenone (pH 7.0, 25°C, recombinant His-tagged enzyme); Gluconobacter oxydans [Cui 2017]
- 1 mM for D-fructose; Gallus gallus [Karacaoglan 2005]
- 1 mM for D-xylulose; Homo sapiens [Maret 1996]
- 1.1 mM for D-sorbitol; Ovis aries [Smith 1962]
- 1.3 mM for D-ribitol; Rattus norvegicus [Rehg 1977]
- 1.5 mM for D-galactitol; Cereibacter sphaeroides [Schauder 1995]
- 1.5 mM for D-sorbitol; Ovis aries [El-Kabbani 2004]
- 1.8 mM for D-ribitol; Ovis aries [Smith 1962]
- 1.9 mM for 3-deoxy-D-sorbitol; Ovis aries [El-Kabbani 2004]
- 10 mM for D-tagatose; Pseudomonas sp. [Schneider 1991]
- 11 mM for D-sorbitol; Bacillus subtilis, Priestia megaterium [Ng 1992, Takayuki 1999]
- 11.7 mM for 4-fluoro-D-sorbitol; Ovis aries [El-Kabbani 2004]
- 110 mM for D-fructose; Rattus norvegicus [Leissing 1978]
- 110 mM for L-sorbose; Rattus norvegicus [Rehg 1977]
- 125 mM for D-ribitol; Bacillus subtilis [Ng 1992]
- 13 mM for D-tagatose; Cereibacter sphaeroides [Schauder 1995]
- 132 mM for D-sorbitol (in the presence of NADP+ (pH 10.1)); Gluconobacter oxydans [Shibata 2000]
- 136 mM for D-fructose; Rattus norvegicus [Leissing 1982]
- 14 mM for D-xylitol; Bacillus subtilis [Ng 1992]
- 140 mM for D-fructose; Homo sapiens [Maret 1996]
- 15.5 mM for 3-fluoro-D-sorbitol; Ovis aries [El-Kabbani 2004]
- 1500 mM for D-fructose; Malus domestica [Negm 1979]
- 16 mM for D-mannitol; Rattus norvegicus [Rehg 1977]
- 16.7 mM for D-galactitol; Rattus norvegicus [Rehg 1977]
- 160 mM for D-fructose; Cereibacter sphaeroides [Schauder 1995]
- 176 mM for D-fructose; Pseudomonas sp. [Schneider 1991]
- 18 mM for D-sorbitol; Bos taurus [Marini 1997]
- 18 mM for D-sorbitol (pH 6.0, 25°C, with 2,6-dichlorophenolindophenol as electron acceptor); Gluconobacter oxydans [Sugisawa 2002]
- 18 mM for L-Iditol; Bacillus subtilis [Ng 1992]
- 180 mM for D-fructose; Bos taurus [Marini 1997]
- 2.39 mM for D-sorbitol (37°C, pH 10.5); Solanum lycopersicum [Ohta 2005]
- 20 mM for D-fructose; Gluconobacter oxydans [Adachi 1999]
- 20 mM for L-arabitol; Rattus norvegicus [Rehg 1977]
- 20 mM for L-Iditol; Bos taurus [Marini 1997]
- 21 mM for D-sorbitol (wild-type, pH 9.0, 25°C); Candida sp. HA 167 [Klimacek 2007]
- 215 mM for D-fructose; Malus domestica [Yamaguchi 1994]
- 25 mM for L-erythrulose; Homo sapiens [Maret 1996]
- 26 mM for D-xylitol; Scheffersomyces stipitis [Rizzi 1989a]
- 26.4 mM for 4-deoxy-D-sorbitol; Ovis aries [El-Kabbani 2004]
- 260 mM for D-ribulose; Bos taurus [Marini 1997]
- 268 mM for L-Threitol; Bos taurus [Marini 1997]
- 3 mM for D-sorbitol (pH 9.0, 25°C); Ovis aries [Klimacek 2007]
- 3.1 mM for D-galactitol; Pseudomonas sp. [Schneider 1991]
- 3.2 mM for D-xylitol; Bos taurus [Marini 1997]
- 330 mM for D-fructose; Equus caballus [Bailey 1981]
- 34 mM for D-ribulose; Homo sapiens [Maret 1996]
- 37 mM for D-xylitol; Malus domestica [Negm 1979]
- 381 mM for D-mannitol; Bos taurus [Marini 1997]
- 40.3 mM for D-sorbitol; Malus domestica [Yamaguchi 1994]
- 5 mM for D-sorbitol; Gluconobacter oxydans [Adachi 1999]
- 500 mM for D-galactitol; Bacillus subtilis [Ng 1992]
- 54 mM for D-ribulose; Rattus norvegicus [Rehg 1977]
- 555 mM for D-mannitol; Bacillus subtilis [Ng 1992]
- 6.2 mM for D-glucitol; Cereibacter sphaeroides [Schauder 1995]
- 67 mM for D-ribitol; Bos taurus [Marini 1997]
- 670 mM for L-sorbose; Bos taurus [Marini 1997]
- 77 mM for D-fructose; Rattus norvegicus [Rehg 1977]
- 785 mM for D-sorbitol (mutant E154C, pH 9.0, 25°C); Candida sp. HA 167 [Klimacek 2007]
- 800 mM for L-sorbose; Homo sapiens [Maret 1996]
- 86 mM for D-sorbitol; Malus domestica [Negm 1979]
- 9 mM for L-Iditol; Ovis aries [King 1959]
- 9.1 mM for D-glucitol; Pseudomonas sp. [Schneider 1991]
- 9.8 mM for D-sorbitol; Ovis aries [King 1959]
- 99.5 mM for D-fructose (37°C, pH 7.5); Solanum lycopersicum [Ohta 2005]

kcat:
- 0.63 s-1 for D-xylitol (wild-type, pH 10.0); Rattus norvegicus [Hellgren 2007]
- 0.71 s-1 for D-sorbitol (wild-type, pH 10.0); Rattus norvegicus [Hellgren 2007]
- 1.19 s-1 for D-sorbitol (mutant E154C, pH 9.0, 25°C); Candida sp. HA 167 [Klimacek 2007]
- 1.42 s-1 for NADP+ (substrate-binding loop chimera plus mutation D55N, pH 9.0, temperature not specified in the publication); Deinococcus geothermalis [Wulf 2012]
- 1.53 s-1 for NAD+ (substrate-binding loop chimera plus mutation D55N, pH 9.0, temperature not specified in the publication); Deinococcus geothermalis [Wulf 2012]
- 1.61 s-1 for NAD+ (wild-type, pH 9.0, temperature not specified in the publication); Deinococcus geothermalis [Wulf 2012]
- 129 s-1 for 4-deoxy-D-sorbitol; Ovis aries [El-Kabbani 2004]
- 161 s-1 for D-sorbitol (wild-type, pH 9.0, 25°C); Candida sp. HA 167 [Klimacek 2007]
- 2-8 s-1 for D-sorbitol (pH 9.0, 25°C); Ovis aries [Klimacek 2007]
- 2.7 s-1 for NAD+ (substrate-binding loop chimera, pH 9.0, temperature not specified in the publication); Deinococcus geothermalis [Wulf 2012]
- 274 s-1 for 6-deoxy-D-sorbitol; Ovis aries [El-Kabbani 2004]
- 350 s-1 for 3-fluoro-D-sorbitol; Ovis aries [El-Kabbani 2004]
- 354 s-1 for 4-fluoro-D-sorbitol; Ovis aries [El-Kabbani 2004]
- 441 s-1 for 3-deoxy-D-sorbitol; Ovis aries [El-Kabbani 2004]
- 506 s-1 for D-sorbitol; Ovis aries [El-Kabbani 2004]
- 559 s-1 for 6-fluoro-D-sorbitol; Ovis aries [El-Kabbani 2004]

kcat/KM:
- 10.74 mM-1 s-1 for NAD+ (wild-type, pH 9.0, temperature not specified in the publication); Deinococcus geothermalis [Wulf 2012]
- 17.8 mM-1 s-1 for NAD+ (substrate-binding loop chimera, pH 9.0, temperature not specified in the publication); Deinococcus geothermalis [Wulf 2012]
- 3.45 mM-1 s-1 for NADP+ (substrate-binding loop chimera plus mutation D55N, pH 9.0, temperature not specified in the publication); Deinococcus geothermalis [Wulf 2012]
- 3.48 mM-1 s-1 for NAD+ (substrate-binding loop chimera plus mutation D55N, pH 9.0, temperature not specified in the publication); Deinococcus geothermalis [Wulf 2012]

Specific activity:
- activity at growth in media with different pH values; Gluconobacter oxydans [Shinjoh 2002]
- 1.105 µmol/min/mg; Malus domestica [Yamaguchi 1994]
- 1013 µmol/min/mg (substrate 1,2-butanediol, wild-type, pH 9.0, temperature not specified in the publication); Deinococcus geothermalis [Wulf 2012]
- 13.6 µmol/min/mg; Bacillus subtilis [Ng 1992]
- 136.5 µmol/min/mg; Gluconobacter oxydans [Adachi 1999]
- 14.4 µmol/min/mg; Ovis aries [Smith 1962]
- 1427 µmol/min/mg (substrate D-galactitol, wild-type, pH 9.0, temperature not specified in the publication); Deinococcus geothermalis [Wulf 2012]
- 2.7 µmol/min/mg; Priestia megaterium [Takayuki 1999]
- 2742 µmol/min/mg (substrate 1,2-hexanediol, wild-type, pH 9.0, temperature not specified in the publication); Deinococcus geothermalis [Wulf 2012]
- 30.94 µmol/min/mg (partially purified); [Candida] boidinii [Vongsuvanlert 1988]
- 42.3 µmol/min/mg; Cereibacter sphaeroides [Schauder 1995]
- 45.3 µmol/min/mg (purified enzyme); Gluconobacter oxydans [Sugisawa 2002]
- 4659 µmol/min/mg (substrate D-xylitol, wild-type, pH 9.0, temperature not specified in the publication); Deinococcus geothermalis [Wulf 2012]
- 52 µmol/min/mg; Bos taurus [Marini 1997]
- 55 µmol/min/mg; Pyrus pyrifolia [Oura 2000]
- 58.1 µmol/min/mg; Scheffersomyces stipitis [Rizzi 1989a]
- 7.47 µmol/min/mg; Rattus norvegicus [Leissing 1982, Leissing 1978]
- 7.62 µmol/min/mg (purified recombinant enzyme); Homo sapiens [Darmanin 2003]
- 89.5 µmol/min/mg; Pseudomonas sp. [Schneider 1991]
- 936 µmol/min/mg (substrate D-sorbitol, wild-type, pH 9.0, temperature not specified in the publication); Deinococcus geothermalis [Wulf 2012]

Enzyme: EC 1.1.1.14: L-iditol 2-dehydrogenase.

References:
[Leissing 1982] Leissing, N.; McGuinness, E.T. Sorbitol dehydrogenase from rat liver (1982), Methods Enzymol., 89, 135-140.
[Jeffery 1981] Jeffery, J.; Cummins, L.; Carlquist, M.; Jörnvall, H. Properties of sorbitol dehydrogenase and characterization of a reactive cysteine residue reveal unexpected similarities to alcohol dehydrogenases (1981), Eur. J. Biochem., 120, 229-234.
[Negm 1979] Negm, F.B.; Loescher, W.H. Detection and characterization of sorbitol dehydrogenase from apple callus tissue (1979), Plant Physiol., 64, 69-73.
[Leissing 1978] Leissing, N.; Mc Guinness, E.T. Rapid affinity purification and properties of rat liver sorbitol dehydrogenase (1978), Biochim. Biophys. Acta, 524, 254-261.
[Rehg 1977] Rehg, J.E.; Torack, R.M. Partial purification and characterization of sorbitol dehydrogenase from rat brain (1977), J. Neurochem., 28, 655-660.
[Smith 1962] Smith, M.G. Polyol dehydrogenase (1962), Biochem. J., 83, 135-144.
[Williams-Ashman 1957] Williams-Ashman, H.G.; Banks, J.; Wolfson, S.K. Oxidation of polyhydric alcohols by the prostate gland and seminal vesicle (1957), Arch. Biochem. Biophys., 72, 485-494.
[King 1959] King, T.E.; Mann, T. Sorbitol metabolism in spermatozoa (1959), Proc. R. Soc. Lond. B Biol. Sci., 151, 226-243.
[Bailey 1981] Bailey, J.P.; Renz, C.; McGuinness, E.T. Sorbitol dehydrogenase from horse liver: Purification, characterization and comparative properties (1981), Comp. Biochem. Physiol. B, 69, 909-914.
[Rizzi 1989a] Rizzi, M.; Harwart, K.; Erlemann, P.; Bui-Thanh, N.A.; Dellweg, H. Purification and properties of the NAD+-xylitol-dehydrogenase from the yeast Pichia stipitis (1989), J. Ferment. Bioeng., 67, 20-24.
[Rizzi 1989b] Rizzi, M.; Harwart, K.; Bui-Thanh, N.A.; Dellweg, H. A kinetic study of the NAD+-xylitol-dehydrogenase from the yeast Pichia stipitis (1989), J. Ferment. Bioeng., 67, 25-30.
[Schneider 1991] Schneider, K.H.; Giffhorn, F. Sorbitol dehydrogenase from Pseudomonas sp.: Purification, characterization and application to quantitative determination of sorbitol (1991), Enzyme Microb. Technol., 13, 332-337.
[Ng 1992] Ng, K.; Ye, R.; Wu, X.C.; Wong, S.L. Sorbitol dehydrogenase from Bacillus subtilis, purification, characterization and gene cloning (1992), J. Biol. Chem., 267, 24989-24994.
[Yamaguchi 1994] Yamaguchi, H.; Kanayama, Y.; Yamaki, S. Purification and properties of NAD-dependent sorbitol dehydrogenase from apple fruit (1994), Plant Cell Physiol., 35, 887-892.
[Lindstad 1994] Lindstad, R.I.; Hermansen, L.F.; McKinley-McKee, J.S. Inhibition and activation studies on sheep liver sorbitol dehydrogenase (1994), Eur. J. Biochem., 221, 847-854.
[Schauder 1995] Schauder, S.; Schneider, K.H.; Giffhorn, F. Polyol metabolism of Rhodobacter sphaeroides: biochemical characterization of a short-chain sorbitol dehydrogenase (1995), Microbiology, 141, 1857-1863.
[Maret 1996] Maret, W. Human sorbitol dehydrogenase - a secondary alcohol dehydrogenase with distinct pathophysiological roles, pH dependent kinetic studies (1996), Adv. Exp. Med. Biol., , 383-393.
[Marini 1997] Marini, I.; Bucchioni, L.; Borella, P.; Del Corso, A.; Mura, U. Sorbitol dehydrogenase from bovine lens: purification and properties (1997), Arch. Biochem. Biophys., 340, 383-391.
[Takayuki 1999] Takayuki, U. Purification and properties of NAD+-dependent sorbitol dehydrogenase from Bacillus fructosus (1999), Biosci. Biotechnol. Biochem., 63, 573-574.
[Adachi 1999] Adachi, O.; Toyama, H.; Theeragool, G.; Lotong, N.; Matsushita, K. Crystallization and properties of NAD-dependent D-sorbitol dehydrogenase from Gluconobacter suboxydans IFO 3257 (1999), Biosci. Biotechnol. Biochem., 63, 1589-1595.
[Oura 2000] Oura, Y.; Yamada, K.; Shiratake, K.; Yamaki, S. Purification and characterization of NAD+-dependent sorbitol dehydrogenase from Japanese pear fruit (2000), Phytochemistry, 54, 567-572.
[Vongsuvanlert 1988] Vongsuvanlert, V.; Tani, Y. Characterization of D-sorbitol dehydrogenase involved in D-sorbitol production of a methanol yeast, Candida boidinii (Kloeckera sp.) No. 2201 (1988), Agric. Biol. Chem., 52, 419-426.
[Darmanin 2003] Darmanin, C.; Iwata, T.; Carper, D.A.; Sparrow, L.G.; Chung, R.P.; El-Kabbani, O. Expression, purification and preliminary crystallographic analysis of human sorbitol dehydrogenase (2003), Acta Crystallogr. Sect. D, 59, 558-560.
[Hoshino 2003] Hoshino, T.; Sugisawa, T.; Shinjoh, M.; Tomiyama, N.; Miyazaki, T. Membrane-bound D-sorbitol dehydrogenase of Gluconobacter suboxydans IFO 3255 - enzymatic and genetic characterization (2003), Biochim. Biophys. Acta, 1647, 278-288.
[Shinjoh 2002] Shinjoh, M.; Tomiyama, N.; Miyazaki, T.; Hoshino, T. Main polyol dehydrogenase of Gluconobacter suboxydans IFO 3255, membrane-bound D-sorbitol dehydrogenase, that needs product of upstream gene, sldB, for activity (2002), Biosci. Biotechnol. Biochem., 66, 2314-2322.
[Sugisawa 2002] Sugisawa, T.; Hoshino, T. Purification and properties of membrane-bound D-sorbitol dehydrogenase from Gluconobacter suboxydans IFO 3255 (2002), Biosci. Biotechnol. Biochem., 66, 57-64.
[El-Kabbani 2004] El-Kabbani, O.; Darmanin, C.; Chung, R.P. Sorbitol dehydrogenase: structure, function and ligand design (2004), Curr. Med. Chem., 11, 465-476.
[Pauly 2003] Pauly, T.A.; Ekstrom, J.L.; Beebe, D.A.; Chrunyk, B.; Cunningham, D.; Griffor, M.; Kamath, A.; Lee, S.E.; Madura, R.; McGuire, D.; Subashi, T.; Wasilko, D.; Watts, P.; Mylari, B.L.; Oates, P.J.; Adams, P.D.; Rath, V.L. X-ray crystallographic and kinetic studies of human sorbitol dehydrogenase (2003), Structure, 11, 1071-1085.
[Karacaoglan 2005] Karacaoglan, V.; Ozer, I. Steady-state kinetic properties of sorbitol dehydrogenase from chicken liver (2005), Comp. Biochem. Physiol. B Biochem. Mol. Biol., 140, 309-312.
[Ohta 2005] Ohta, K.; Moriguchi, R.; Kanahama, K.; Yamaki, S.; Kanayama, Y. Molecular evidence of sorbitol dehydrogenase in tomato, a non-Rosaceae plant (2005), Phytochemistry, 66, 2822-2828.
[Shibata 2000] Shibata, T.; Ichikawa, C.; Matsuura, M.; Takata, Y.; Noguchi, Y.; Saito, Y.; Yamashita, M. Cloning of a gene for D-sorbitol dehydrogenase from Gluconobacter oxydans G624 and expression of the gene in Pseudomonas putida IFO3738 (2000), J. Biosci. Bioeng., 89, 463-468.
[Klimacek 2007] Klimacek, M.; Hellmer, H.; Nidetzky, B. Catalytic mechanism of Zn2+-dependent polyol dehydrogenases: kinetic comparison of sheep liver sorbitol dehydrogenase with wild-type and Glu154-Cys forms of yeast xylitol dehydrogenase (2007), Biochem. J., 404, 421-429.
[Hellgren 2007] Hellgren, M.; Kaiser, C.; de Haij, S.; Norberg, A.; Hoeoeg, J.O. A hydrogen-bonding network in mammalian sorbitol dehydrogenase stabilizes the tetrameric state and is essential for the catalytic power (2007), Cell. Mol. Life Sci., 64, 3129-3138.
[Krezel 2008] Krezel, A.; Maret, W. Thionein/metallothionein control Zn(II) availability and the activity of enzymes (2008), J. Biol. Inorg. Chem., 13, 401-409.
[Duangsrisai 2007] Duangsrisai, S.; Yamada, K.; Bantog, N.A.; Shiratake, K.; Kanayama, Y.; Yamaki, S. Presence and expression of NAD+-dependent sorbitol dehydrogenase and sorbitol-6-phosphate dehydrogenase genes in strawberry (2007), J. Hortic. Sci. Biotechnol., 82, 191-198.
[Landau 2010] Landau, Z.; Novotny, M.J.; Preston, G.M.; Wright, K.; Freeman, T.; Dai, H.; Thompson, J.; Oates, P.J.; Calle, R.A. Pharmacokinetics, pharmacodynamics, tolerability, and safety of a novel sorbitol dehydrogenase inhibitor in healthy participants (2010), J. Clin. Pharmacol., 50, 521-530.
[Wulf 2012] Wulf, H.; Mallin, H.; Bornscheuer, U. Protein engineering of a thermostable polyol dehydrogenase (2012), Enzyme Microb. Technol., 51, 217-224.
[Cui 2017] Cui, Z.; Zhang, J.; Fan, X.; Zheng, G.; Chang, H.; Wei, W. Highly efficient bioreduction of 2-hydroxyacetophenone to (S)- and (R)-1-phenyl-1,2-ethanediol by two substrate tolerance carbonyl reductases with cofactor regeneration (2017), J. Biotechnol., 243, 1-9 .